Relations of Homo sapiens DHH in Comparative Toxicogenomics Database, through Pathway Commons

DHH is affected by benzo[a]pyrene [PMID 27901495]; diazinon [PMID 22964155]; dioxygen [PMID 26516004]; paracetamol [PMID 22230336].